mouse PMID:16760431
Organism: Mus musculus
Type: Gene Ontology causal activity model

Activities:
1. activity of Slc30a3 [PMID 16760431]
   occurs in: microvesicle [PMID 16760431]
2. activity of Ap3b1 [PMID 16760431]
   occurs in: microvesicle [PMID 16760431]
3. activity of Bloc1s6 [PMID 16760431]
   occurs in: microvesicle [PMID 16760431]
4. activity of Snapin [PMID 16760431]
   occurs in: microvesicle [PMID 16760431]
5. activity of Bloc1s5 [PMID 16760431]
   occurs in: microvesicle [PMID 16760431]
6. activity of Ap3b1 [PMID 16760431]
   is causally upstream of or within protein targeting [PMID 16760431]
7. activity of Bloc1s6 [PMID 16760431]
   is causally upstream of or within protein targeting [PMID 16760431]
8. activity of Lamp1 [PMID 16760431]
   occurs in: cell surface [PMID 16760431]
9. activity of Ap3d1 [PMID 16760431]
   is causally upstream of or within protein targeting [PMID 16760431]
10. activity of Stx8 [PMID 16760431]
   occurs in: late endosome [PMID 16760431]

Gene products: Ap3b1, Ap3d1, Bloc1s5, Bloc1s6, Lamp1, Slc30a3, Snapin, Stx8